Possible Homo sapiens genes, matched automatically to the figure's text: OAT, DAO, PRODH

Caption: Biosynthetic pathway of 2-AP. ODC: ornithine decarboxylase; OAT: ornithine aminotransferase; P5CS: 1-pyrroline-5-carboxylate synthetase; PDH: proline dehydrogenase; P5C: 1-pyrroline-5-carboxylic acid; DAO: diamine oxidase; P5CDH: pyrroline-5-carboxylase dehydrogenase; MGO: methylglyoxal; GABald: γ-aminobutyl aldehyde; BADH: betaine aldehyde dehydrogenase; GABA: γ-aminobutyric acid
Paper: Exogenous application of abscisic acid enhanced 2-acetyl-1-pyrroline biosynthesis, accumulation, and antioxidant activities in aromatic rice. Sicheng Deng, et al. BMC Plant Biol. 2025;25(NA). PMC11889768, F1
Pathway figure: Biosynthetic pathway of 2-AP
